3-methylchrysene
Homo sapiens, Comparative Toxicogenomics Database, MeSH C529617

3-methylchrysene results in increased expression of mRNA:
- CYP1A1, CYP1A2, CYP1B1 (PMID 31087746)

3-methylchrysene results in increased expression of protein:
- CYP1A1, CYP1B1 (PMID 31087746)
